Chlorophyll biosynthesis: steps and enzymes across species

Class: Porphyrin-containing compound metabolism. Curated in 102 organisms.

Members:
- Glutamyl-tRNA reductase (EC 1.2.1.70), 54 proteins: (S)-4-amino-5-oxopentanoate + tRNA(Glu) + NADP(+) = L-glutamyl-tRNA(Glu) + NADPH + H(+)
- Glutamate-1-semialdehyde 2,1-aminomutase (EC 5.4.3.8), 54 proteins: (S)-4-amino-5-oxopentanoate = 5-aminolevulinate
- Porphobilinogen deaminase (EC 2.5.1.61), 35 proteins: 4 porphobilinogen + H2O = hydroxymethylbilane + 4 NH4(+)
- Magnesium-chelatase subunit ChlI (EC 6.6.1.1), 15 proteins: protoporphyrin IX + Mg(2+) + ATP + H2O = Mg-protoporphyrin IX + ADP + phosphate + 3 H(+)
- Isopentenyl-diphosphate Delta-isomerase (EC 5.3.3.2), 8 proteins: isopentenyl diphosphate = dimethylallyl diphosphate
- Glutamate-1-semialdehyde 2,1-aminomutase, chloroplastic (EC 5.4.3.8), 7 proteins: (S)-4-amino-5-oxopentanoate = 5-aminolevulinate
- Magnesium-chelatase subunit ChlD, chloroplastic (EC 6.6.1.1), 5 proteins: protoporphyrin IX + Mg(2+) + ATP + H2O = Mg-protoporphyrin IX + ADP + phosphate + 3 H(+)
- Divinyl chlorophyllide a 8-vinyl-reductase, chloroplastic (EC 1.3.1.75), 5 proteins: protochlorophyllide a + NADP(+) = 3,8-divinyl protochlorophyllide a + NADPH + H(+)
- Magnesium-chelatase subunit ChlI, chloroplastic (EC 6.6.1.1), 5 proteins: protoporphyrin IX + Mg(2+) + ATP + H2O = Mg-protoporphyrin IX + ADP + phosphate + 3 H(+)
- Protochlorophyllide reductase, chloroplastic (EC 1.3.1.33), 5 proteins: chlorophyllide a + NADP(+) = protochlorophyllide a + NADPH + H(+)
- Magnesium-protoporphyrin IX monomethyl ester [oxidative] cyclase, chloroplastic (EC 1.14.13.81), 4 proteins: Mg-protoporphyrin IX 13-monomethyl ester + 3 NADPH + 3 O2 + 2 H(+) = 3,8-divinyl protochlorophyllide a + 3 NADP(+) + 5 H2O
- Porphobilinogen deaminase, chloroplastic (EC 2.5.1.61), 4 proteins: 4 porphobilinogen + H2O = hydroxymethylbilane + 4 NH4(+)
- Protochlorophyllide reductase A, chloroplastic (EC 1.3.1.33), 4 proteins: chlorophyllide a + NADP(+) = protochlorophyllide a + NADPH + H(+)
- Magnesium-chelatase subunit ChlH, chloroplastic (EC 6.6.1.1), 3 proteins: protoporphyrin IX + Mg(2+) + ATP + H2O = Mg-protoporphyrin IX + ADP + phosphate + 3 H(+)
- Geranylgeranyl diphosphate reductase, chloroplastic (EC 1.3.1.83), 3 proteins: phytyl diphosphate + 3 NADP(+) = geranylgeranyl diphosphate + 3 NADPH + 3 H(+)
- Protochlorophyllide reductase B, chloroplastic (EC 1.3.1.33), 3 proteins: chlorophyllide a + NADP(+) = protochlorophyllide a + NADPH + H(+)
- Isopentenyl-diphosphate Delta-isomerase II (EC 5.3.3.2), 3 proteins: isopentenyl diphosphate = dimethylallyl diphosphate
- Aerobic magnesium-protoporphyrin IX monomethyl ester [oxidative] cyclase (EC 1.14.13.81), 2 proteins: Mg-protoporphyrin IX 13-monomethyl ester + 3 NADPH + 3 O2 + 2 H(+) = 3,8-divinyl protochlorophyllide a + 3 NADP(+) + 5 H2O
- Protoporphyrinogen oxidase 1, chloroplastic (EC 1.3.3.4), 2 proteins: protoporphyrinogen IX + 3 O2 = protoporphyrin IX + 3 H2O2
- Protoporphyrinogen oxidase, chloroplastic (EC 1.3.3.4), 2 proteins: protoporphyrinogen IX + 3 O2 = protoporphyrin IX + 3 H2O2
- Magnesium-chelatase subunit ChlD (EC 6.6.1.1), 2 proteins: protoporphyrin IX + Mg(2+) + ATP + H2O = Mg-protoporphyrin IX + ADP + phosphate + 3 H(+)
- Light-dependent protochlorophyllide reductase (EC 1.3.1.33), 2 proteins: chlorophyllide a + NADP(+) = protochlorophyllide a + NADPH + H(+)
- Isopentenyl-diphosphate Delta-isomerase I (EC 5.3.3.2), 2 proteins: isopentenyl diphosphate = dimethylallyl diphosphate
- Chlorophyllide a oxygenase, chloroplastic (EC 1.14.13.122), 1 protein: chlorophyllide a + 2 NADPH + 2 O2 + 2 H(+) = chlorophyllide b + 2 NADP(+) + 3 H2O
- Chlorophyll synthase, chloroplastic (EC 2.5.1.62), 1 protein: phytyl diphosphate + chlorophyllide a + H(+) = chlorophyll a + diphosphate
- Magnesium-chelatase subunit ChlI-1, chloroplastic (EC 6.6.1.1), 1 protein: protoporphyrin IX + Mg(2+) + ATP + H2O = Mg-protoporphyrin IX + ADP + phosphate + 3 H(+)
- Magnesium-chelatase subunit ChlI-2, chloroplastic (EC 6.6.1.1), 1 protein: protoporphyrin IX + Mg(2+) + ATP + H2O = Mg-protoporphyrin IX + ADP + phosphate + 3 H(+)
- Magnesium protoporphyrin IX methyltransferase, chloroplastic (EC 2.1.1.11), 1 protein: Mg-protoporphyrin IX + S-adenosyl-L-methionine = Mg-protoporphyrin IX 13-monomethyl ester + S-adenosyl-L-homocysteine
- Coproporphyrinogen-III oxidase 1, chloroplastic (EC 1.3.3.3), 1 protein: coproporphyrinogen III + O2 + 2 H(+) = protoporphyrinogen IX + 2 CO2 + 2 H2O
- Coproporphyrinogen-III oxidase 2, chloroplastic (EC 1.3.3.3), 1 protein: coproporphyrinogen III + O2 + 2 H(+) = protoporphyrinogen IX + 2 CO2 + 2 H2O
- Glutamate-1-semialdehyde 2,1-aminomutase 1, chloroplastic (EC 5.4.3.8), 1 protein: (S)-4-amino-5-oxopentanoate = 5-aminolevulinate
- Glutamate-1-semialdehyde 2,1-aminomutase 2, chloroplastic (EC 5.4.3.8), 1 protein: (S)-4-amino-5-oxopentanoate = 5-aminolevulinate
- Glutamyl-tRNA reductase 1, chloroplastic (EC 1.2.1.70), 1 protein: (S)-4-amino-5-oxopentanoate + tRNA(Glu) + NADP(+) = L-glutamyl-tRNA(Glu) + NADPH + H(+)
- Glutamyl-tRNA reductase 2, chloroplastic (EC 1.2.1.70), 1 protein: (S)-4-amino-5-oxopentanoate + tRNA(Glu) + NADP(+) = L-glutamyl-tRNA(Glu) + NADPH + H(+)
- Probable glutamyl-tRNA reductase 3, chloroplastic (EC 1.2.1.70), 1 protein: (S)-4-amino-5-oxopentanoate + tRNA(Glu) + NADP(+) = L-glutamyl-tRNA(Glu) + NADPH + H(+)
- Delta-aminolevulinic acid dehydratase 1, chloroplastic (EC 4.2.1.24), 1 protein: 2 5-aminolevulinate = porphobilinogen + 2 H2O + H(+)
- Probable delta-aminolevulinic acid dehydratase 2, chloroplastic (EC 4.2.1.24), 1 protein: 2 5-aminolevulinate = porphobilinogen + 2 H2O + H(+)
- Uroporphyrinogen decarboxylase 1, chloroplastic (EC 4.1.1.37), 1 protein: uroporphyrinogen III + 4 H(+) = coproporphyrinogen III + 4 CO2
- Uroporphyrinogen decarboxylase 2, chloroplastic (EC 4.1.1.37), 1 protein: uroporphyrinogen III + 4 H(+) = coproporphyrinogen III + 4 CO2
- Isopentenyl-diphosphate Delta-isomerase I, chloroplastic (EC 5.3.3.2), 1 protein: isopentenyl diphosphate = dimethylallyl diphosphate
- Isopentenyl-diphosphate Delta-isomerase II, chloroplastic (EC 5.3.3.2), 1 protein: isopentenyl diphosphate = dimethylallyl diphosphate
- Protochlorophyllide reductase C, chloroplastic (EC 1.3.1.33), 1 protein: chlorophyllide a + NADP(+) = protochlorophyllide a + NADPH + H(+)
- Protoporphyrinogen oxidase 2, chloroplastic/mitochondrial (EC 1.3.3.4), 1 protein: protoporphyrinogen IX + 3 O2 = protoporphyrin IX + 3 H2O2
- Uroporphyrinogen-III synthase, chloroplastic (EC 4.2.1.75), 1 protein: hydroxymethylbilane = uroporphyrinogen III + H2O
- Chlorophyll a synthase (EC 2.5.1.62), 1 protein: phytyl diphosphate + chlorophyllide a + H(+) = chlorophyll a + diphosphate
- Geranylgeranyl diphosphate reductase (EC 1.3.1.83), 1 protein: phytyl diphosphate + 3 NADP(+) = geranylgeranyl diphosphate + 3 NADPH + 3 H(+)
- Magnesium-protoporphyrin IX monomethyl ester [oxidative] cyclase 1, chloroplastic (EC 1.14.13.81), 1 protein: Mg-protoporphyrin IX 13-monomethyl ester + 3 NADPH + 3 O2 + 2 H(+) = 3,8-divinyl protochlorophyllide a + 3 NADP(+) + 5 H2O
- Magnesium-protoporphyrin IX monomethyl ester [oxidative] cyclase 2, chloroplastic (EC 1.14.13.81), 1 protein: Mg-protoporphyrin IX 13-monomethyl ester + 3 NADPH + 3 O2 + 2 H(+) = 3,8-divinyl protochlorophyllide a + 3 NADP(+) + 5 H2O
- Isopentenyl-diphosphate Delta-isomerase 1, chloroplastic (EC 5.3.3.2), 1 protein: isopentenyl diphosphate = dimethylallyl diphosphate
- Protochlorophyllide reductase (EC 1.3.1.33), 1 protein: chlorophyllide a + NADP(+) = protochlorophyllide a + NADPH + H(+)
- Protoporphyrinogen oxidase 2 (EC 1.3.3.4), 1 protein: protoporphyrinogen IX + 3 O2 = protoporphyrin IX + 3 H2O2
